cvpA-purF-ubiX
Escherichia coli K-12 MG1655, RegulonDB 14.5

Location: 2428057-2430763, reverse strand
Promoter sequences: the transcription start is the capital letter

Genes in order:
1. cvpA (b2313): colicin V production protein
2. purF (b2312): amidophosphoribosyltransferase
3. ubiX (b2311): flavin prenyltransferase

Transcription units:
- ubiX, from promoter ubiXp; ends at a mapped terminator. Weak evidence, PMID 16862137.
- cvpA, purF, ubiX, from promoter cvpAp2, start -7 from cvpA, sequence aacgttttctttttctgttagaatgcgccccgaacaggatgacagggcgtaaaatcgtggGacacatatggtctggattga; ends at a mapped terminator. Strong evidence, PMID 2991286.
- cvpA, purF, ubiX, from promoter cvpAp1 (sigma70), start -37 from cvpA, sequence attgatgcgcgggaaggaaatccctacgcaaacgttttctttttctgttagaatgcgcccCgaacaggatgacagggcgta; repressed by PurR-hypoxanthine; ends at a mapped terminator. Weak evidence, PMID 2404765.
